WTIP: innate immunity interactions
Curated in InnateDB. Organism: Homo sapiens.

- BRCA2 interacts with WTIP (physical association). anti bait coimmunoprecipitation, epithelial cell, cervical cancer cell line, PMID 27535760